Curated chemical-gene interactions, Comparative Toxicogenomics Database
Organism: Homo sapiens

Interactions in context:
- the compound inhibits the reaction [Particulate Matter results in increased expression of CXCL8 mRNA] (PMID 23291319)
- the compound inhibits the reaction [Vehicle Emissions results in increased expression of CXCL8 mRNA] (PMID 23291319)
- the compound inhibits the reaction [Particulate Matter results in increased expression of HMOX1 mRNA] (PMID 23291319)
- the compound inhibits the reaction [Vehicle Emissions results in increased expression of HMOX1 mRNA] (PMID 23291319)
- the compound inhibits the reaction [Particulate Matter results in increased activity of NFE2L2 protein] (PMID 23291319)
- the compound inhibits the reaction [Vehicle Emissions results in increased activity of NFE2L2 protein] (PMID 23291319)
- the compound inhibits the reaction [Particulate Matter results in increased expression of NQO1 mRNA] (PMID 23291319)
- the compound inhibits the reaction [Vehicle Emissions results in increased expression of NQO1 mRNA] (PMID 23291319)

Compound: EM703 (MeSH C509870)
